A drug

Properties:
* Formula: (C20H36N2O3S)2. C4H4O4
* Exact mass: 884.5003
* Mol weight: 885.23

Efficacy:
* Antiarrhythmic, Potassium channel blocker

Targets:
* KCNH2

Interactions:
* DDI search

Class:
* Cardiovascular agent
* DG01653  Antiarrhythmics
* DG01648  Class III antiarrhythmic agent

The drug described above: Ibutilide fumarate (USP)
KEGG drug D00648
Also called: Corvert (TN)

Classification:
* Anatomical Therapeutic Chemical (ATC) classification > C CARDIOVASCULAR SYSTEM > C01 CARDIAC THERAPY > C01B ANTIARRHYTHMICS, CLASS I AND III > C01BD Antiarrhythmics, class III > C01BD05 Ibutilide
* Drug groups > Cardiovascular agent > DG01653  Antiarrhythmics > DG01648  Class III antiarrhythmic agent > DG00205  Ibutilide
* Drug classes > Cardiovascular agent > DG01653  Antiarrhythmics
* Target-based classification of drugs > Ion channels > Voltage-gated ion channels > Potassium channels > KCNH2

Comment:
* Sematilide derivative
* ATC code: C01BD05
* Chemical structure group: DG00205
* Product (DG00205): D00648<US>

Cross-references:
* CAS: 122647-32-9
* PubChem: 7847714
* LigandBox: D00648
